Insulin Pathway

Organism: Homo sapiens
Source: NCI-Nature Pathway Interaction Database

Outcomes:
- negative regulation of MAPKKK cascade: positive regulators: p62DOK/RasGAP {form 2}

Steps (the source gives no order; links and order are inferred where one step's product is used by another):

1. Complex assembly
Equation: Insulin Receptor + insulin [extracellular region] → Insulin Receptor/Insulin {form 1}
Where:
  Insulin Receptor = complex of 2 Insulin Receptor Beta (INSR), 2 Insulin Receptor Alpha (INSR)
  Insulin Receptor/Insulin {form 1} = complex of insulin, 2 Insulin Receptor Alpha (INSR), 2 Insulin Receptor Beta (INSR) {active, O4'-phospho-L-tyrosine at 992, O4'-phospho-L-tyrosine at 999, O4'-phospho-L-tyrosine at 1011, O4'-phospho-L-tyrosine at 1185, O4'-phospho-L-tyrosine at 1189, O4'-phospho-L-tyrosine at 1190, O4'-phospho-L-tyrosine at 1355, O4'-phospho-L-tyrosine at 1361}
Followed by: step 52, step 36, step 53, step 2, step 5, step 31, step 30

2. Gene expression
Product: PTP1B (PTPN1)
Location: plasma membrane
Positive regulators: Insulin Receptor/Insulin {form 1}
References, PMID: 8244979
Followed by: step 3, step 29, step 30

3. Complex assembly
Equation: PTP1B (PTPN1) [plasma membrane] + Insulin Receptor/Insuli/IRS1/GRB2/SHC → Insulin Receptor/Insuli/IRS1/GRB2/SHC/PTP1B
Where:
  Insulin Receptor/Insuli/IRS1/GRB2/SHC = complex of IRS1 {O4'-phospho-L-tyrosine}, insulin, SHC (SHC1) {active, O4'-phospho-L-tyrosine at 317}, Grb2, 2 Insulin Receptor Alpha (INSR), 2 Insulin Receptor Beta (INSR) {active, O4'-phospho-L-tyrosine at 992, O4'-phospho-L-tyrosine at 999, O4'-phospho-L-tyrosine at 1011, O4'-phospho-L-tyrosine at 1185, O4'-phospho-L-tyrosine at 1189, O4'-phospho-L-tyrosine at 1190, O4'-phospho-L-tyrosine at 1355, O4'-phospho-L-tyrosine at 1361}
  Insulin Receptor/Insuli/IRS1/GRB2/SHC/PTP1B = complex of PTP1B (PTPN1) {O4'-phospho-L-tyrosine}, IRS1, insulin, SHC (SHC1) {active, O4'-phospho-L-tyrosine at 317}, Grb2, 2 Insulin Receptor Alpha (INSR), 2 Insulin Receptor Beta (INSR) {active, O4'-phospho-L-tyrosine at 992, O4'-phospho-L-tyrosine at 999, O4'-phospho-L-tyrosine at 1011, O4'-phospho-L-tyrosine at 1185, O4'-phospho-L-tyrosine at 1189, O4'-phospho-L-tyrosine at 1190, O4'-phospho-L-tyrosine at 1355, O4'-phospho-L-tyrosine at 1361}
References, PMID: 8999839, 8826975, 10807907, 10660596
Followed by: step 4

4. Complex assembly
Equation: Insulin Receptor/Insuli/IRS1/GRB2/SHC/PTP1B → PTP1B (PTPN1) {O4'-phospho-L-tyrosine} [plasma membrane] + IRS1 + SHC (SHC1) + Grb2 + Insulin Receptor/Insulin {form 2}
Where:
  Insulin Receptor/Insulin {form 2} = complex of insulin, 2 Insulin Receptor Beta (INSR), 2 Insulin Receptor Alpha (INSR)
References, PMID: 1321126, 8244979, 1599438
Followed by: step 19, step 5, step 7

5. Complex assembly
Equation: IRS1 + SHC (SHC1) [cytoplasm] + Insulin Receptor/Insulin {form 1} → Insulin Receptor/Insulin/Shc + Insulin Receptor/Insulin/IRS1
Positive regulators: the process tumor necrosis factor-mediated signaling pathway
Where:
  Insulin Receptor/Insulin/Shc = complex of insulin, SHC (SHC1) {O4'-phospho-L-tyrosine at 317}, 2 Insulin Receptor Beta (INSR) {active, O4'-phospho-L-tyrosine at 992, O4'-phospho-L-tyrosine at 999, O4'-phospho-L-tyrosine at 1011, O4'-phospho-L-tyrosine at 1185, O4'-phospho-L-tyrosine at 1189, O4'-phospho-L-tyrosine at 1190, O4'-phospho-L-tyrosine at 1355, O4'-phospho-L-tyrosine at 1361}, 2 Insulin Receptor Alpha (INSR)
  Insulin Receptor/Insulin/IRS1 = complex of IRS1 {O4'-phospho-L-tyrosine}, insulin, 2 Insulin Receptor Beta (INSR) {active, O4'-phospho-L-tyrosine at 992, O4'-phospho-L-tyrosine at 999, O4'-phospho-L-tyrosine at 1011, O4'-phospho-L-tyrosine at 1185, O4'-phospho-L-tyrosine at 1189, O4'-phospho-L-tyrosine at 1190, O4'-phospho-L-tyrosine at 1355, O4'-phospho-L-tyrosine at 1361}, 2 Insulin Receptor Alpha (INSR)
References, PMID: 8626723, 9083103, 11287630, 7983051
Followed by: step 18, step 8, step 6, step 27, step 19, step 28, step 21, step 7

6.
Equation: SHIP → SHIP {O4'-phospho-L-tyrosine at 917, O4'-phospho-L-tyrosine at 1020}
Enzyme or catalyst: Insulin Receptor/Insulin/IRS1
References, PMID: 10499514
Followed by: step 7

7. Complex assembly
Equation: Grb2 + SHC (SHC1) + Insulin Receptor/Insulin/IRS1 + SHIP {O4'-phospho-L-tyrosine at 917, O4'-phospho-L-tyrosine at 1020} → Insulin Receptor/Insuli/IRS1/GRB2/SHC + SHC/SHIP
Where:
  SHC/SHIP = complex of SHC (SHC1), SHIP {O4'-phospho-L-tyrosine at 917, O4'-phospho-L-tyrosine at 1020}
References, PMID: 10499514, 8491186, 8449939, 7685165, 15486046, 9083103, 8316835
Followed by: step 3, step 25, step 24

8. Transport
Equation: Insulin Receptor/Insulin/IRS1 → Insulin Receptor/Insulin/IRS1 [membrane raft]
References, PMID: 11121405, 10544179
Followed by: step 9, step 17

9. Complex assembly
Equation: CAP (SORBS1) + Cbl [cytoplasm] + APS homodimer → CBL/APS/CAP
Enzyme or catalyst: Insulin Receptor/Insulin/IRS1 [membrane raft]
Where:
  APS homodimer = complex of 2 APS (SH2B2)
  CBL/APS/CAP = complex of CAP (SORBS1), 2 APS (SH2B2) {O4'-phospho-L-tyrosine at 629}, Cbl {active, O4'-phospho-L-tyrosine at 371, O4'-phospho-L-tyrosine at 700, O4'-phospho-L-tyrosine at 774}
References, PMID: 11001060, 9447983, 11997497, 14690593
Followed by: step 10

10. Complex assembly
Equation: CBL/APS/CAP + CRK-II [cytoplasm] → CBL/APS/CAP/Crk-II
Where:
  CBL/APS/CAP/Crk-II = complex of 2 APS (SH2B2) {O4'-phospho-L-tyrosine at 629}, CAP (SORBS1), CRK-II, Cbl {active, O4'-phospho-L-tyrosine at 371, O4'-phospho-L-tyrosine at 700, O4'-phospho-L-tyrosine at 774}
References, PMID: 11997497, 8524328
Followed by: step 11

11. Complex assembly
Equation: C3G (RAPGEF1) [cytoplasm] + CBL/APS/CAP/Crk-II → CBL/APS/CAP/Crk-II/C3G [membrane raft]
Where:
  CBL/APS/CAP/Crk-II/C3G = complex of 2 APS (SH2B2) {O4'-phospho-L-tyrosine at 629}, CAP (SORBS1), CRK-II, C3G (RAPGEF1) {O4'-phospho-L-tyrosine}, Cbl {active, O4'-phospho-L-tyrosine at 371, O4'-phospho-L-tyrosine at 700, O4'-phospho-L-tyrosine at 774}
References, PMID: 8524328
Followed by: step 12

12.
Equation: TC10/GDP → TC10/GTP {active} [membrane raft]
Enzyme or catalyst: CBL/APS/CAP/Crk-II/C3G [membrane raft]
Where:
  TC10/GDP = complex of TC10 (RHOQ), GDP
  TC10/GTP {active} = complex of TC10 (RHOQ), GTP
References, PMID: 11502760, 11309621, 11821390
Followed by: step 13

13. Complex assembly
Equation: CIP4 (TRIP10) + TC10/GTP {active} [membrane raft] → TC10/GTP/CIP4 {active} [membrane raft]
Where:
  TC10/GTP/CIP4 {active} = complex of CIP4 (TRIP10), TC10 (RHOQ), GTP
References, PMID: 12242347
Followed by: step 14, step 49, step 16

14. Complex assembly
Equation: exocyst + TC10/GTP/CIP4 {active} [membrane raft] → TC10/GTP/CIP4/Exocyst {active} [membrane raft]
Where:
  exocyst = complex of Sec10 (EXOC5), Exo70 (EXOC7), Exo84 (EXOC8), Sec3 (EXOC1), Sec5 (EXOC2), Sec15 (EXOC6), SEC6 (EXOC3), SEC8 (EXOC4)
  TC10/GTP/CIP4/Exocyst {active} = complex of CIP4 (TRIP10), TC10 (RHOQ), Exocyst, GTP
References, PMID: 12687004
Followed by: step 15

15. Complex assembly
Inputs: TC10/GTP/CIP4/Exocyst {active}
Location: membrane raft

16. Transport
Equation: Par3/Par6 → Par3/Par6 [membrane raft]
Enzyme or catalyst: TC10/GTP/CIP4 {active} [membrane raft]
Where:
  Par3/Par6 = complex of PAR3 (F2RL2), Par6 (PARD6A)
References, PMID: 14734537

17.
Equation: Caveolin-1 (CAV1) → Caveolin-1 (CAV1) {active, O4'-phospho-L-tyrosine at 13}
Enzyme or catalyst: Insulin Receptor/Insulin/IRS1 [membrane raft]
References, PMID: 12036959

18.
Equation: PI3K {form 2} → PI3K {active, form 1}
Location: plasma membrane
Enzyme or catalyst: Insulin Receptor/Insulin/IRS1
Where:
  PI3K {form 2} = complex of P110-alpha (PIK3CA), PIK3R1
  PI3K {active, form 1} = complex of P110-alpha (PIK3CA), PIK3R1
References, PMID: 8383963, 8385105, 1381348, 1375946
Followed by: step 35, step 33

19. Complex assembly
Equation: Insulin Receptor/Insulin/Shc + SOS1 [cytoplasm] + Grb2 → Insulin Receptor/Insulin/SHC/GRB2/Sos1
Where:
  Insulin Receptor/Insulin/SHC/GRB2/Sos1 = complex of insulin, SOS1, Grb2, SHC (SHC1) {O4'-phospho-L-tyrosine at 317}, 2 Insulin Receptor Beta (INSR) {active, O4'-phospho-L-tyrosine at 992, O4'-phospho-L-tyrosine at 999, O4'-phospho-L-tyrosine at 1011, O4'-phospho-L-tyrosine at 1185, O4'-phospho-L-tyrosine at 1189, O4'-phospho-L-tyrosine at 1190, O4'-phospho-L-tyrosine at 1355, O4'-phospho-L-tyrosine at 1361}, 2 Insulin Receptor Alpha (INSR)
Followed by: step 20, step 22

20.
Equation: HRAS/GDP {inactive} → HRAS/GTP {active}
Enzyme or catalyst: Insulin Receptor/Insulin/SHC/GRB2/Sos1
Where:
  HRAS/GDP {inactive} = complex of GDP, HRAS
  HRAS/GTP {active} = complex of HRAS, GTP
References, PMID: 7806540, 8144662, 8114695, 11551902, 7983051

21. Complex assembly
Equation: Insulin Receptor/Insulin/Shc + GRB10 [plasma membrane] → Insulin Receptor/Insulin/SHC/GRB10
Where:
  Insulin Receptor/Insulin/SHC/GRB10 = complex of insulin, GRB10, SHC (SHC1) {O4'-phospho-L-tyrosine at 317}, 2 Insulin Receptor Alpha (INSR), 2 Insulin Receptor Beta (INSR) {active, O4'-phospho-L-tyrosine at 992, O4'-phospho-L-tyrosine at 999, O4'-phospho-L-tyrosine at 1011, O4'-phospho-L-tyrosine at 1185, O4'-phospho-L-tyrosine at 1189, O4'-phospho-L-tyrosine at 1190, O4'-phospho-L-tyrosine at 1355, O4'-phospho-L-tyrosine at 1361}
References, PMID: 8798417, 9369444
Followed by: step 22

22.
Equation: p62DOK (DOK1) → p62DOK (DOK1) {O4'-phospho-L-tyrosine at 362, O4'-phospho-L-tyrosine at 398}
Enzyme or catalyst: Insulin Receptor/Insulin/SHC/GRB2/Sos1
Negative regulators: Insulin Receptor/Insulin/SHC/GRB10
References, PMID: 11551902
Followed by: step 23

23. Complex assembly
Equation: NCK1 [cytoplasm] + p62DOK (DOK1) {O4'-phospho-L-tyrosine at 362, O4'-phospho-L-tyrosine at 398} + RasGAP (RASA1) → p62DOK/RasGAP {form 2} + p62DOK/RasGAP {form 1}
Where:
  p62DOK/RasGAP {form 2} = complex of p62DOK (DOK1) {O4'-phospho-L-tyrosine at 362, O4'-phospho-L-tyrosine at 398}, RasGAP (RASA1)
  p62DOK/RasGAP {form 1} = complex of NCK1, p62DOK (DOK1) {O4'-phospho-L-tyrosine at 362, O4'-phospho-L-tyrosine at 398}
References, PMID: 11551902
Followed by: negative regulation of MAPKKK cascade

24. Complex assembly
Equation: Insulin Receptor/Insuli/IRS1/GRB2/SHC + SOS1 [cytoplasm] → Insulin Receptor/Insuli/IRS1/GRB2/SHC/Sos
Where:
  Insulin Receptor/Insuli/IRS1/GRB2/SHC/Sos = complex of IRS1 {O4'-phospho-L-tyrosine}, insulin, SHC (SHC1) {active, O4'-phospho-L-tyrosine at 317}, SOS1, Grb2, 2 Insulin Receptor Alpha (INSR), 2 Insulin Receptor Beta (INSR) {active, O4'-phospho-L-tyrosine at 992, O4'-phospho-L-tyrosine at 999, O4'-phospho-L-tyrosine at 1011, O4'-phospho-L-tyrosine at 1185, O4'-phospho-L-tyrosine at 1189, O4'-phospho-L-tyrosine at 1190, O4'-phospho-L-tyrosine at 1355, O4'-phospho-L-tyrosine at 1361}
References, PMID: 8114695
Followed by: step 25, step 26

25.
Equation: HRAS/GDP {inactive} → HRAS/GTP {active}
Enzyme or catalyst: Insulin Receptor/Insuli/IRS1/GRB2/SHC/Sos
Negative regulators: SHC/SHIP
References, PMID: 10499514, 8144662, 8114695, 8196603, 15486046

26.
Outputs: H2O2
Enzyme or catalyst: Insulin Receptor/Insuli/IRS1/GRB2/SHC/Sos
References, PMID: 11297536

27. Complex assembly
Equation: SHP2 (PTPN11) [cytoplasm] + Insulin Receptor/Insulin/IRS1 → Insulin Receptor/Insulin/IRS1/Shp2
Where:
  Insulin Receptor/Insulin/IRS1/Shp2 = complex of IRS1 {O4'-phospho-L-tyrosine}, insulin, SHP2 (PTPN11), 2 Insulin Receptor Beta (INSR) {active, O4'-phospho-L-tyrosine at 992, O4'-phospho-L-tyrosine at 999, O4'-phospho-L-tyrosine at 1011, O4'-phospho-L-tyrosine at 1185, O4'-phospho-L-tyrosine at 1189, O4'-phospho-L-tyrosine at 1190, O4'-phospho-L-tyrosine at 1355, O4'-phospho-L-tyrosine at 1361}, 2 Insulin Receptor Alpha (INSR)
References, PMID: 7629070

28. Complex assembly
Equation: NCK2 [cytoplasm] + Insulin Receptor/Insulin/IRS1 → Insulin Receptor/Insulin/IRS1/NCK2
Where:
  Insulin Receptor/Insulin/IRS1/NCK2 = complex of IRS1 {O4'-phospho-L-tyrosine}, insulin, NCK2, 2 Insulin Receptor Alpha (INSR), 2 Insulin Receptor Beta (INSR) {active, O4'-phospho-L-tyrosine at 992, O4'-phospho-L-tyrosine at 999, O4'-phospho-L-tyrosine at 1011, O4'-phospho-L-tyrosine at 1185, O4'-phospho-L-tyrosine at 1189, O4'-phospho-L-tyrosine at 1190, O4'-phospho-L-tyrosine at 1355, O4'-phospho-L-tyrosine at 1361}
References, PMID: 8265614, 11171109

29.
Equation: PTP1B (PTPN1) → PTP1B (PTPN1) {inactive}
Location: plasma membrane
Enzyme or catalyst: H2O2
References, PMID: 15192089, 11297536

30.
Equation: Insulin Receptor/Insulin {form 1} → Insulin Receptor/Insulin {form 2}
Enzyme or catalyst: PTP1B (PTPN1) [plasma membrane]
References, PMID: 1321126, 8244979, 1599438

31. Complex assembly
Equation: IRS3 + Insulin Receptor/Insulin {form 1} → Insulin Receptor/Insulin/IRS3
Where:
  Insulin Receptor/Insulin/IRS3 = complex of insulin, IRS3, 2 Insulin Receptor Beta (INSR) {active, O4'-phospho-L-tyrosine at 992, O4'-phospho-L-tyrosine at 999, O4'-phospho-L-tyrosine at 1011, O4'-phospho-L-tyrosine at 1185, O4'-phospho-L-tyrosine at 1189, O4'-phospho-L-tyrosine at 1190, O4'-phospho-L-tyrosine at 1355, O4'-phospho-L-tyrosine at 1361}, 2 Insulin Receptor Alpha (INSR)
References, PMID: 10329736
Followed by: step 32

32.
Equation: PI3K {form 2} → PI3K {active, form 1}
Location: plasma membrane
Enzyme or catalyst: Insulin Receptor/Insulin/IRS3
References, PMID: 10329736
Followed by: step 35, step 33

33.
Equation: PI-4-5-P2 → PI-3-4-5-P3
Location: plasma membrane
Enzyme or catalyst: PI3K {active, form 1}
Followed by: step 37, step 34

34.
Equation: PI-3-4-5-P3 → PI-3-4-P2
Location: plasma membrane
Enzyme or catalyst: SHIP {O4'-phospho-L-tyrosine at 917, O4'-phospho-L-tyrosine at 1020}
References, PMID: 10499514, 9891043, 9111325

35. Complex assembly
Inputs: PI3K {active, form 1}
Location: plasma membrane

36. Complex assembly
Equation: PDK1 (PDPK1) [cytoplasm] + GRB14 + Insulin Receptor/Insulin {form 1} → Insulin Receptor/Insulin/GRB14/PDK1
Where:
  Insulin Receptor/Insulin/GRB14/PDK1 = complex of GRB14, insulin, PDK1 (PDPK1), 2 Insulin Receptor Beta (INSR) {active, O4'-phospho-L-tyrosine at 992, O4'-phospho-L-tyrosine at 999, O4'-phospho-L-tyrosine at 1011, O4'-phospho-L-tyrosine at 1185, O4'-phospho-L-tyrosine at 1189, O4'-phospho-L-tyrosine at 1190, O4'-phospho-L-tyrosine at 1355, O4'-phospho-L-tyrosine at 1361}, 2 Insulin Receptor Alpha (INSR)
References, PMID: 15210700
Followed by: step 38, step 37, step 43, step 51, step 48

37.
Equation: Insulin Receptor/Insulin/GRB14/PDK1 → Insulin Receptor/Insulin/GRB14/PDK1
Enzyme or catalyst: PI-3-4-5-P3 [plasma membrane]
References, PMID: 12147684
Followed by: step 38, step 43, step 51, step 48

38.
Equation: SGK1 → SGK1 {active, O-phospho-L-threonine at 256, O-phospho-L-serine at 422}
Enzyme or catalyst: Insulin Receptor/Insulin/GRB14/PDK1 | cAMP
References, PMID: 11096081
Followed by: step 39, step 41

39. Transport
Equation: SGK1 {active, O-phospho-L-threonine at 256, O-phospho-L-serine at 422} → SGK1 {active, O-phospho-L-threonine at 256, O-phospho-L-serine at 422} [nucleus]
Followed by: step 40

40.
Equation: FOXO3a {active} → FOXO3a {inactive, O-phospho-L-threonine at 32, O-phospho-L-serine at 315}
Location: cytoplasm
Enzyme or catalyst: SGK1 {active, O-phospho-L-threonine at 256, O-phospho-L-serine at 422} [nucleus]
References, PMID: 11154281

41.
Equation: ENaC (SCNN1A) → ENaC (SCNN1A) {active}
Enzyme or catalyst: SGK1 {active, O-phospho-L-threonine at 256, O-phospho-L-serine at 422}
References, PMID: 11832334
Followed by: step 42

42. Transport
Moves between compartments (not named in the source): Na+
Enzyme or catalyst: ENaC (SCNN1A) {active}
References, PMID: 11832334

43. Transport with reaction
Equation: Akt1 [cytoplasm] → Akt1 {active, O-phospho-L-threonine at 308, O-phospho-L-serine at 473} [plasma membrane]
Enzyme or catalyst: Insulin Receptor/Insulin/GRB14/PDK1
References, PMID: 9065430, 9109420, 8978681, 8524413, 12147684
Followed by: step 46, step 44, step 47

44. Transport with reaction
Equation: p70S6K (RPS6KB1) [cytoplasm] → p70S6K (RPS6KB1) {active, O-phospho-L-serine} [plasma membrane]
Enzyme or catalyst: Akt1 {active, O-phospho-L-threonine at 308, O-phospho-L-serine at 473} [plasma membrane]
References, PMID: 10330191
Followed by: step 45

45.
Equation: Insulin Receptor/Insuli/IRS1/GRB2/Shc → Insulin Receptor/Insuli/IRS1/GRB2/Shc
Enzyme or catalyst: p70S6K (RPS6KB1) {active, O-phospho-L-serine} [plasma membrane]
Where:
  Insulin Receptor/Insuli/IRS1/GRB2/Shc = complex of IRS1 {O4'-phospho-L-tyrosine}, insulin, Grb2, SHC (SHC1) {active}, 2 Insulin Receptor Alpha (INSR), 2 Insulin Receptor Beta (INSR) {active, O4'-phospho-L-tyrosine at 992, O4'-phospho-L-tyrosine at 999, O4'-phospho-L-tyrosine at 1011, O4'-phospho-L-tyrosine at 1185, O4'-phospho-L-tyrosine at 1189, O4'-phospho-L-tyrosine at 1190, O4'-phospho-L-tyrosine at 1355, O4'-phospho-L-tyrosine at 1361}

46.
Equation: 4E-BP1 (EIF4EBP1) → 4E-BP1 (EIF4EBP1) {active, O-phospho-L-serine}
Enzyme or catalyst: Akt1 {active, O-phospho-L-threonine at 308, O-phospho-L-serine at 473} [plasma membrane]
References, PMID: 10330191

47.
Equation: FOXO3a {active} → FOXO3a {inactive, O-phospho-L-threonine at 32, O-phospho-L-serine at 253}
Location: cytoplasm
Enzyme or catalyst: Akt1 {active, O-phospho-L-threonine at 308, O-phospho-L-serine at 473} [plasma membrane]
References, PMID: 11154281

48.
Equation: Atypical PKCs → Atypical PKCs {active}
Enzyme or catalyst: Insulin Receptor/Insulin/GRB14/PDK1
Where:
  Atypical PKCs = any of PKC iota (PRKCI), PKC zeta (PRKCZ)
  Atypical PKCs {active} = any of PKC iota (PRKCI), PKC zeta (PRKCZ)
References, PMID: 9348199, 8999972, 15787604
Followed by: step 49

49. Transport
Equation: Atypical PKCs {active} → Atypical PKCs {active} [membrane raft]
Enzyme or catalyst: TC10/GTP/CIP4 {active} [membrane raft]
References, PMID: 14734537
Followed by: step 50

50.
Inputs: Atypical PKCs {active}
Location: membrane raft
References, PMID: 2123524, 7581368

51. Transport with reaction
Equation: AKT2 [cytoplasm] → AKT2 {active, O-phospho-L-threonine at 309, O-phospho-L-serine at 474} [plasma membrane]
Enzyme or catalyst: Insulin Receptor/Insulin/GRB14/PDK1
References, PMID: 9065430, 9109420, 8978681, 8524413, 12147684

52.
Equation: Insulin Receptor/Insulin {form 1} → Insulin Receptor/Insulin {form 2}
Enzyme or catalyst: LRP (PTPRA)
References, PMID: 1321126, 8244979, 1599438

53. Complex assembly
Inputs: Insulin Receptor/Insulin {form 1}

54.
Negative regulators: H2O2

Genes (47): AKT1, AKT2, CAV1, CBL, CRK, DOK1, EIF4EBP1, EXOC1, EXOC2, EXOC3, EXOC4, EXOC5, EXOC6, EXOC7, EXOC8, F2RL2, FOXO3, GRB10, GRB14, GRB2, HRAS, INS, INSR, IRS1, NCK1, NCK2, O00145, PARD6A, PDPK1, PIK3CA, PIK3R1, PRKCI, PRKCZ, PTPN1, PTPN11, PTPRA, RAPGEF1, RASA1, RHOQ, RPS6KB1, SCNN1A, SGK1, SH2B2, SHC1, SORBS1, SOS1, TRIP10